Yugi2014 - Insulin induced signalling (PFKL phosphorylation) - model 2 (BioModels BIOMD0000000541)

Organism: cellular organisms
Publication: PMID 25131207
Annotated as: GO:0032868, GO:0006110

Yugi2014 - Insulin induced signalling (PFKL phosphorylation) - model 2
Insulin induces phosphorylation and activation of liver-type phosphofructokinase 1, which thereby controls a key reaction in glycolysis. This mechanism is revealed using the mathematical model. In this model, the PFKL phosphorylation time courses are calculation from the signalling pathway model developed by Kubata et al. (2012) ( MODEL1204060000 - Kubota2012_InsulinAction_AKTpathway).
Author's Note: Katsuyuki Yugi thank Akira Funahashi (Keio University, Japan) for his kind advice in converting the model from MATLAB to SBML.
This model is described in the article:
Reconstruction of insulin signal flow from phosphoproteome and metabolome data.
Yugi K, Kubota H, Toyoshima Y, Noguchi R, Kawata K, Komori Y, Uda S, Kunida K, Tomizawa Y, Funato Y, Miki H, Matsumoto M, Nakayama KI, Kashikura K, Endo K, Ikeda K, Soga T, Kuroda S.
Cell Rep 2014 Aug; 8(4): 1171-1183
Abstract:
Cellular homeostasis is regulated by signals through multiple molecular networks that include protein phosphorylation and metabolites. However, where and when the signal flows through a network and regulates homeostasis has not been explored. We have developed a reconstruction method for the signal flow based on time-course phosphoproteome and metabolome data, using multiple databases, and have applied it to acute action of insulin, an important hormone for metabolic homeostasis. An insulin signal flows through a network, through signaling pathways that involve 13 protein kinases, 26 phosphorylated metabolic enzymes, and 35 allosteric effectors, resulting in quantitative changes in 44 metabolites. Analysis of the network reveals that insulin induces phosphorylation and activation of liver-type phosphofructokinase 1, thereby controlling a key reaction in glycolysis. We thus provide a versatile method of reconstruction of signal flow through the network using phosphoproteome and metabolome data.

Compartments: default (size 1) GO:0005623

Species
- PFKL: symbol s1; protein; initial 1.23557; fixed; UniProt P17858 PFKL
- FBPase: symbol s2; protein; initial 1; UniProt P09467 FBP1
- F6P: symbol s3; simple molecule; initial 14.0774; CHEBI:15946
- F1,6BP: symbol s4; simple molecule; initial 104.072; CHEBI:16905
- PEP: symbol s5; simple molecule; initial 108.095; CHEBI:18021
- Isocitrate: symbol s6; simple molecule; initial 1.79487; CHEBI:30887
- 2-oxoglutarate: symbol s7; simple molecule; initial 25.1885; CHEBI:30915
- Malate: symbol s8; simple molecule; initial 68.8788; CHEBI:6650
- F2,6BP: symbol s9; simple molecule; initial 1; CHEBI:28602
- Citrate: symbol s10; simple molecule; initial 17.7476; CHEBI:30769
- sa4_degraded: symbol s11; degraded; initial 0
- ALDO: symbol s12; protein; initial 1; UniProt P04075 ALDOA
- pPFKL: symbol s13; protein; initial 0.759332; UniProt P17858 PFKL
- sa8_degraded: symbol s14; degraded; initial 0
- sa7_degraded: symbol s15; degraded; initial 0
- sa5_degraded: symbol s16; degraded; initial 0
- sa6_degraded: symbol s17; degraded; initial 0
- sa9_degraded: symbol s18; degraded; initial 0
- sa3_degraded: symbol s21; degraded; initial 0
- sa10_degraded: symbol s19; degraded; initial 0
- IR_complex: symbol s23; protein; initial 37.8191; UniProt P06213 INSR
- pro_IR_complex: symbol s24; protein; initial 46.2223; fixed; UniProt P06213 INSR
- p1IR_complex: symbol s25; protein; initial 2.50767; UniProt P06213 INSR; CHEBI:36080
- p2IR_complex: symbol s26; protein; initial 852.608; UniProt P06213 INSR; CHEBI:36080
- p1p2IRcomplex: symbol s27; protein; initial 3.9307; UniProt P06213 INSR; CHEBI:36080
- AKT: symbol s28; protein; initial 4.33812; fixed; UniProt P31749 AKT1
- pAKT: symbol s29; protein; initial 0.0129427; UniProt P31749 AKT1
- mTOR: symbol s30; protein; initial 0.0959164; fixed; UniProt P42345 MTOR
- pmTOR: symbol s31; protein; initial 0.00401503; UniProt P42345 MTOR
- S6K: symbol s32; protein; initial 2.77699; fixed; UniProt P23443 RPS6KB1
- pS6K: symbol s33; protein; initial 0.000988831; UniProt P23443 RPS6KB1
- X: symbol s34; protein; initial 14.9913; fixed; CHEBI:36080
- pX: symbol s35; protein; initial 0.043353; CHEBI:36080
- sa28_degraded: symbol s36; degraded; initial 0
- sa27_degraded: symbol s37; degraded; initial 0
- sa26_degraded: symbol s38; degraded; initial 0
- F6P_proxy: symbol s22; simple molecule; initial 14.0774; fixed; CHEBI:57579

Reactions
1. re30: F6P_proxy => F1,6BP
   catalysts: PFKL, pPFKL
   inhibitors: PEP, Isocitrate, 2-oxoglutarate, Malate, Citrate
   stimulators: F2,6BP
   modifier: F6P_proxy
   rate = s9 / (K_PFKL_f26bp + s9) * K_PFKL_akg / (K_PFKL_akg + s7) * K_PFKL_pep / (K_PFKL_pep + s5) * K_PFKL_cit / (K_PFKL_cit + s10) * K_PFKL_icit / (K_PFKL_icit + s6) * K_PFKL_mal / (K_PFKL_mal + s8) * s13 / (K_PFKL_PHOS_S775 + s13) * Vf_PFKL * s22 / (K_PFKL_f6p + s22)
2. re31: F1,6BP => F6P_proxy
   catalyst: FBPase
   inhibitors: F2,6BP
   stimulators: Citrate
   modifier: F1,6BP
   rate = K_FBPase_f26bp / (K_FBPase_f26bp + s9) * s10 / (K_FBPase_cit + s10) * Vf_FBPase * s4 / (K_FBPase_f16bp + s4)
3. re32: F1,6BP => sa4_degraded
   catalyst: ALDO
   modifier: F1,6BP
   rate = k_ALDO * s4
4. re33: Malate => sa8_degraded
   rate = -k_mal
5. re34: 2-oxoglutarate => sa7_degraded
   rate = -k_akg
6. re35: PEP => sa5_degraded
   rate = -k_pep
7. re36: Isocitrate => sa6_degraded
   rate = -k_icit
8. re37: F2,6BP => sa9_degraded
   rate = -k_f26bp
9. re38: Citrate => sa10_degraded
   rate = -k_cit
10. re39: F6P => sa3_degraded
   rate = -k_f6p
11. re40: pro_IR_complex => IR_complex
   modifiers: pro_IR_complex, IR_complex
   rate = k1 * (s24 - s23)
   with k1 = 0.0477986
12. re41: IR_complex <=> p1IR_complex
   modifiers: IR_complex, p1IR_complex
   rate = k1 * insulin * s23 - k2 * s25
   with k1 = 7.78161, k2 = 1.61148
13. re42: IR_complex => p2IR_complex
   catalysts: pmTOR
   modifier: IR_complex
   rate = k1 * s23 * s31
   with k1 = 9.93311
14. re43: p2IR_complex <=> p1p2IRcomplex
   modifiers: p2IR_complex, p1p2IRcomplex
   rate = k1 * insulin * s26 - k2 * s27
   with k1 = 0.36303, k2 = 0.408128
15. re44: p1IR_complex => p1p2IRcomplex
   catalysts: pmTOR
   modifier: p1IR_complex
   rate = k1 * s25 * s31
   with k1 = 3.88249e-05
16. re45: p1p2IRcomplex => p1IR_complex
   modifier: p1p2IRcomplex
   rate = k1 * s27
   with k1 = 0.284426
17. re46: p2IR_complex => IR_complex
   modifier: p2IR_complex
   rate = k1 * s26
   with k1 = 1e-05
18. re47: p1p2IRcomplex => sa28_degraded
   modifier: p1p2IRcomplex
   rate = k1 * s27
   with k1 = 0.094896
19. re48: AKT => pAKT
   catalysts: p1IR_complex
   modifiers: AKT, pAKT
   rate = k1 * (s28 - s29) * s25
   with k1 = 0.00919579
20. re49: pAKT => AKT
   modifier: pAKT
   rate = k1 * s29
   with k1 = 7.70619
21. re50: p2IR_complex => sa27_degraded
   modifier: p2IR_complex
   rate = k1 * s26
   with k1 = 1.00278e-05
22. re51: p1IR_complex => sa26_degraded
   modifier: p1IR_complex
   rate = k1 * s25
   with k1 = 0.00792718 substance
23. re52: mTOR => pmTOR
   catalysts: pAKT
   modifiers: mTOR, pmTOR
   rate = k1 * (s30 - s31) * s29
   with k1 = 0.419682
24. re53: pmTOR => mTOR
   modifier: pmTOR
   rate = k1 * s31
   with k1 = 0.12433
25. re54: S6K => pS6K
   catalysts: pmTOR
   modifiers: S6K, pS6K
   rate = k1 * (s32 - s33) * s31
   with k1 = 0.00752465
26. re55: pS6K => S6K
   catalysts: pX
   modifier: pS6K
   rate = k1 * s33 * s35
   with k1 = 1.95498
27. re56: X => pX
   catalysts: pmTOR
   modifiers: X, pX
   rate = k1 * (s34 - s35) * s31
   with k1 = 0.00105342
28. re57: pX => X
   modifier: pX
   rate = k1 * s35
   with k1 = 0.00145812 substance
29. re58: PFKL => pPFKL
   catalysts: pS6K
   modifiers: PFKL, pPFKL
   rate = k1 * (s1 - s13) * s33
   with k1 = 26.8317
30. re59: pPFKL => PFKL
   modifier: pPFKL
   rate = k1 * s13
   with k1 = 0.0166525

Rules and equations
- s22 = s3

Parameters
K_FBPase_cit = 0.0211646; K_FBPase_f16bp = 0.10409; K_FBPase_f26bp = 17.5174; K_PFKL_PHOS_S775 = 6.28371; K_PFKL_akg = 24661; K_PFKL_cit = 41.3043; K_PFKL_f26bp = 1.28244; K_PFKL_f6p = 0.0141148; K_PFKL_icit = 1784.51; K_PFKL_mal = 9.54473; K_PFKL_pep = 0.633518; Vf_FBPase = 9.93286
Vf_PFKL = 695064; k_ALDO = 0.00818791; k_mal = 1.00553 substance; k_akg = -3.54449 substance; k_pep = 43.992 substance; k_icit = -0.0382102 substance; k_f26bp = -0.0834303 substance; k_cit = -0.351936 substance; k_f6p = -0.930116; insulin = 1

Events
- ev2min: when time > 2, set k_akg = -1.35747, k_cit = 0.351936, k_f6p = 1.35747, k_icit = -0.0382102, k_f26bp = 0.0289245, k_mal = -1.5083, k_pep = 7.54148
- ev5min: when time > 5, set k_akg = 0, k_cit = -0.211161, k_f6p = 0.271493, k_icit = -0.0382102, k_f26bp = 0.119075, k_mal = -0.904977, k_pep = -6.33484
- ev10min: when time > 10, set k_akg = 0.361991, k_cit = 1.08597, k_f6p = -1.05581, k_icit = -0.0382102, k_f26bp = -0.0502074, k_mal = 3.92157, k_pep = 9.04977
- ev15min: when time > 15, set k_akg = 1.08597, k_cit = 0.452489, k_f6p = -0.120664, k_icit = -0.0180995, k_f26bp = 0.100116, k_mal = 1.80995, k_pep = -4.82655
- ev20min: when time > 20, set k_akg = 0.226244, k_cit = 0.377074, k_f6p = -0.165913, k_icit = 0.0316742, k_f26bp = -0.0326015, k_mal = 1.20664, k_pep = -3.61991
- ev30min: when time > 30, set k_akg = 0.369532, k_cit = 0.306687, k_f6p = 0.0703871, k_icit = 0.0316742, k_f26bp = -0.00305563, k_mal = 0.502765, k_pep = -0.301659
- ev45min: when time > 45, set k_akg = 0.369532, k_cit = 0.306687, k_f6p = 0.0703871, k_icit = 0.0316742, k_f26bp = -0.00305563, k_mal = 0.502765, k_pep = -0.301659